LtbR regulon
Janibacter sp. HTCC2649, RegPrecise 3

Biological process: Leucine biosynthesis
Regulator family: IclR
Regulator locus tag: JNB_19473
Regulog: LtbR - Micrococcineae
Regulator type: Transcription factor
Regulation mode: repressor
Size: 6 genes in 3 operons
Method: comparative genomics reconstruction; positions are relative to the first gene's start codon

Regulated operons:
Operon ilvB-ilvN-ilvC
  Site: CGTCTCACACGTTGACACA at -253 (score 4.4)
  ilvB (JNB_19268): Acetolactate synthase large subunit (EC 2.2.1.6)
  ilvN (JNB_19273): Acetolactate synthase small subunit (EC 2.2.1.6)
  ilvC (JNB_19278): Ketol-acid reductoisomerase (EC 1.1.1.86)
Operon ltbR
  Site: CGTCTCACGGCTTGGGACG at -32 (score 5.4)
  ltbR (JNB_19473): Leucine and tryptophan biosynthesis transcriptional regulator LtbR, IclR family
Operon leuC-leuD
  Site: CGTCCCAAGCCGTGAGACG at -104 (score 5.4)
  leuC (JNB_19478): 3-isopropylmalate dehydratase large subunit (EC 4.2.1.33)
  leuD (JNB_19483): 3-isopropylmalate dehydratase small subunit (EC 4.2.1.33)
